A lipid-related gene of Homo sapiens (LIPID MAPS Proteome Database).

EC Number: 6.2.1.2
Catalytic Activity: ATP + a carboxylate + CoA = AMP + diphosphate + an acyl-CoA.
Cofactor: Name=Mg(2+); Xref=ChEBI
Function: Has medium-chain fatty acid:CoA ligase activity with broad substrate specificity (in vitro). Acts on acids from C(4) to C(11) and on the corresponding 3-hydroxy- and 2,3- or 3,4- unsaturated acids (in vitro) (By similarity).
Similarity: Belongs to the ATP-dependent AMP-binding enzyme family.
Subcellular Location: Mitochondrion matrix .
Tissue Specificity: Detected in kidney and liver.
KEGG pathways: Metabolic pathways
BioCyc pathways: gamma-linolenate biosynthesis II (animals)
Reactome pathways: Conjugation of salicylate with glycine; Phase II conjugation
GO function: ATP binding (IEA); GTP binding (IEA); butyrate-CoA ligase activity (IEA); metal ion binding (IEA)
GO process: fatty acid metabolic process (IEA)
GO component: mitochondrion (IEA)
Domains: AMP-binding enzyme C-terminal domain; AMP-binding, conserved site; AMP-dependent synthetase/ligase

Together, these records describe ACSM5, acyl-CoA synthetase medium-chain family member 5 (Homo sapiens).